A KEGG ortholog group

[Pathways]
Photosynthesis - antenna proteins (map00196)
Metabolic pathways (map01100)

[Functional classification]
Photosynthesis proteins > Antenna proteins > Phycobilisome - Cyanobacteria, Red alga [OT] > Phycoerythrin (PE)

Name of this ortholog: phycoerythrin beta chain
KEGG ortholog K05377
Symbol: cpeB, mpeB
